Organism: Pseudomonas putida (strain W619)

Sub-pathway: UMP from uracil
Step 1 of 1: Uracil phosphoribosyltransferase, gene upp (PputW619_4443), UniProt B1JEN1, EC 2.4.2.9
  UMP + diphosphate = 5-phospho-alpha-D-ribose 1-diphosphate + uracil [RHEA:13017]
  Cofactors: Mg(2+)
  Regulation: Allosterically activated by GTP.
  Evidence for the pathway: by sequence model

Pathway: UMP biosynthesis via salvage pathway (pyrimidine metabolism) in Pseudomonas putida (strain W619).
